Mitochondrial Uncoupling

Organism: Homo sapiens
Source: Reactome R-HSA-166187; GO: adaptive thermogenesis (GO:1990845)

The protonmotive force across the inner mitochondrial membrane built up by respiratory electron transport does not go entirely into ATP production. Transport proteins of the SLC25 type utilize the gradient to symport small molecules with protons into the matrix, simultaneously generating heat ("thermogenesis"). UCP1 and AAC1 have been shown to import protons exclusively and are responsible for most heat generated in brown fat and other tissue, respectively (reviewed in Bertholet & Kirichok, 2022).
Uncoupling proteins (UCPs) are members of the mitochondrial transport carrier family. The crystal structure of one member of the family, the adenine nucleotide translocase, is known, and UCPs can be successfully folded into this structure to indicate their probable 3D arrangement (Pebay-Peyroula et al. 2003, Kunji 2004, Esteves & Brand 2005).
The most studied member of the family, UCP1, catalyzes adaptive thermogenesis (i.e., heat generation) in mammalian brown adipose tissue. It does so by promoting a leak of protons through the mitochondrial inner membrane, which uncouples ATP production from substrate oxidation, leading to fast oxygen consumption and ultimately to heat production. The thermogenic activity of UCP1 in brown adipose tissue plays an important role when the organism needs extra heat, e.g., during cold weather conditions (for small rodents), the cold stress of birth, or arousal from hibernation. UCP1 homologs have been found in lower vertebrates such as fish, where their role is unclear (Cannon & Nedergaard 2004, Jastroch et al. 2005).
The proton conductance of UCP1 in brown adipose tissue is tightly controlled. It is strongly inhibited by physiological concentrations of purine nucleotides. This inhibition is overcome by fatty acids released from intracellular triacylglycerol stores following adrenergic activation in response to cold or overfeeding. Other activators include superoxide, retinoic acid, the retinoid 4-[(E)-2-(5,6,7,8-tetrahydro-5,5,8,8-tetra-methyl-2-naphtalenyl)-1-propenyl]benzoic acid (TTNPB) and reactive alkenals, such as hydroxynonenal.
There is strong evidence that the regulated uncoupling caused by these proteins attenuates mitochondrial reactive oxygen species production, protects against cellular damage, and (in beta-cells) diminishes insulin secretion. There are also untested suggestions that their transport of fatty acids may be physiologically important (Brand & Esteves 2005, Esteves & Brand 2005, Krauss et al. 2005).
Several models have been proposed for the molecular mechanism by which fatty acids lead to increased proton conductance by UCP1 in brown adipose tissue mitochondria and presumably by the other UCPs. We have depicted the most likely model, the "fatty acid cycling" model, in this pathway .
Studies of mouse models and cultured human cells have suggested that oleoyl-phenylalanine, synthesized by extracellular PM20D1, may play a role in uncoupling independent of the action of UCPs (Long et al., 2016). Its synthesis and hydrolysis are annotated here.
References, PMID: 15886331, 22524567, 19076430, 16098826, 16604074, 16005426, 34758268, 14603310, 15111103, 27374330, 21068725, 14715917, 15738989

Part of: Aerobic respiration and respiratory electron transport
Sub-pathways:
- The fatty acid cycling model
- Oleoyl-phe metabolism

Steps (the source gives no order):

Step 1. AAC1 imports a proton
H+ [mitochondrial intermembrane space] -> H+ [mitochondrial matrix]
Catalyst: SLC25A4 [mitochondrial inner membrane], proton transmembrane transporter activity
Positive regulators: LCFA(-) [mitochondrial inner membrane]
Negative regulators: ADP [cytosol]
ADP/ATP translocase 1 (ANT1, AAC1, SLC25A4) transports a proton from the mitochondrial intermembrane space to the mitochondrial matrix, generating heat. The reaction does not occur without activation by fatty acids binding to the transporter (Bertholet et al., 2019; Kreiter et al., 2023; reviewed in Bertholet & Kirichok, 2022). Defects in AAC1 can lead to diseases affecting ocular or heart muscle cells (reviewed in Mishra et al., 2023).
Where:
  LCFA(-) = long-chain fatty acid anion
References, PMID: 37449547, 37762012, 31341297, 34758268
Follows, from another pathway: NADH enters the respiratory chain at Complex I (in Respiratory electron transport); Electron transfer from ubiquinol to cytochrome c of complex III (in Respiratory electron transport); Electron transfer from reduced cytochrome c to molecular oxygen (in Respiratory electron transport)

Step 2. UCP1 imports a proton
H+ [mitochondrial intermembrane space] -> H+ [mitochondrial matrix]
Catalyst: UCP1 dimer [mitochondrial inner membrane], proton transmembrane transporter activity
Positive regulators: PE [mitochondrial inner membrane] | LCFA(-) [mitochondrial inner membrane]
Negative regulators: Purine nucleotide [cytosol]
Mitochondrial brown fat uncoupling protein 1 (UCP1, SLC25A7) transports a proton from the mitochondrial intermembrane space to the mitochondrial matrix, generating heat. The reaction does not occur without activation by fatty acids binding to the transporter (Zhao et al., 2017; reviewed by Li & Fromme, 2022). Phosphatidylethanolamines (PE), but not cardiolipins, in the membrane, are activating (Johnson et al., 2023), and purine nucleotides act as inhibitors (Kang & Chen, 2023). UCP1 can act as a monomer, but homodimer and -tetramer forms exist - we are showing the dimer here. UCP1 is mainly expressed in brown fat (Hoang et al., 2013; reviewed in Bertholet & Kirichok, 2022).
Where:
  UCP1 dimer = complex of 2 UCP1
  PE = phosphatidylethanolamine zwitterion
  Purine nucleotide = any of ATP, ADP, GDP, GTP
References, PMID: 36827367, 35269549, 37336486, 34758268, 11780125, 12372827, 24196960, 28781081
Follows, from another pathway: NADH enters the respiratory chain at Complex I (in Respiratory electron transport); Electron transfer from ubiquinol to cytochrome c of complex III (in Respiratory electron transport); Electron transfer from reduced cytochrome c to molecular oxygen (in Respiratory electron transport)

Members (sub-pathways included) (7): PM20D1, SLC25A14, SLC25A27, SLC25A4, UCP1, UCP2, UCP3